Organism: Mus musculus

Ligands in cell-cell communication lists:
Erbb2 (Receptor tyrosine-protein kinase erbB-2): listed by OmniPath ligrecextra; PMID 10593938
Klrd1 (Natural killer cells antigen CD94): listed by OmniPath ligrecextra; PMID 9405670, 16189514, 8046333, 18083576, 18448674, 18332182

Receptor: H2-Q10
Protein name: H-2 class I histocompatibility antigen, Q10 alpha chain